# histone H1/5
KEGG ortholog K11275
Symbol: H1_5

[Pathways]
- Homologous recombination (map03440)

[Diseases]
- Rahman syndrome (H02913)

[Functional classification]
- KEGG Orthology (KO) > Brite Hierarchies > Protein families: genetic information processing > Chromosome and associated proteins
- Chromosome and associated proteins > Eukaryotic type > Nucleosome assembly factors > Histones

[Genes in model organisms]
- Homo sapiens (human): H1-0, H1-2, H1-3, H1-4, H1-5, H1-6, H1-1, H1-10
- Mus musculus (house mouse): H1f6, H1f3, H1f0, H1f10, H1f2, H1f4, H1f5, H1f1
- Drosophila melanogaster (fruit fly): His1:CG31617, His1:CG33801, His1:CG33804, His1:CG33807, His1:CG33810, His1:CG33813, His1:CG33816, His1:CG33819, His1:CG33822, His1:CG33825, His1:CG33828, His1:CG33831, His1:CG33834, His1:CG33837, His1:CG33840, His1:CG33843, His1:CG33846, His1:CG33849, His1:CG33852, His1:CG33855, His1:CG33858, His1:CG33861, His1:CG33864
- Caenorhabditis elegans (nematode): hil-5, hil-4, hil-3, hil-6, his-24, hil-2
- Saccharomyces cerevisiae (budding yeast): HHO1
- Arabidopsis thaliana (thale cress): AT1G06760, HIS1-3, AT2G30620
- Rattus norvegicus (rat): H1f4, H1f0, H1f6, H1f1, H1f10, H1f5, H1f2, H4f3
- Danio rerio (zebrafish): si:ch1073-159d7.5, histh1l3, si:ch73-368j24.12, 141374966, h1-0, h1-10, zgc:110216, histh1l1, zgc:110425, si:ch73-368j24.11, h1l1, 569982, si:dkey-23a13.17, si:ch211-113a14.24, zgc:153405, si:ch211-113a14.18
- Oryza sativa japonica (Japanese rice): 4334439, 4335314, P0493C11.9, 4342583

[References]
- Fan Y et al. H1 linker histones are essential for mouse development and affect nucleosome spacing in vivo. Mol Cell Biol 23:4559-72 (2003) doi:10.1128/MCB.23.13.4559-4572.2003
- Fan Y et al. Histone H1 depletion in mammals alters global chromatin structure but causes specific changes in gene regulation. Cell 123:1199-212 (2005) doi:10.1016/j.cell.2005.10.028
